cis-vaccenate biosynthesis

Organisms with evidence: Asclepias syriaca, Dolichandra unguis-cati, Escherichia coli K-12 substr. MG1655
Source: MetaCyc

Steps:
1. a palmitoleoyl-[acp] + a malonyl-[acp] + H+ => an (11Z)-3-oxooctadec-11-enoyl-[acp] + CO2 + a soluble [acyl-carrier protein] (EC 2.3.1.179; 2.3.1.179-RXN)
   enzyme: 3-oxo-cis-vaccenoyl-[acp] synthase [Escherichia coli], encoded by fabF (b1095); located in cytosol
2. an (11Z)-3-oxooctadec-11-enoyl-[acp] + NADPH + H+ => a (3R,11Z)-3-hydroxyoctadec-11-enoyl-[acp] + NADP+ (EC 1.1.1.100; RXN-9556)
   enzyme: 3-oxo-cis-vaccenoyl-[acp] reductase [Escherichia coli], encoded by fabG (b1093); located in cytosol
3. a (3R,11Z)-3-hydroxyoctadec-11-enoyl-[acp] => a (2E,11Z)-octadeca-2,11-dienoyl-[acp] + H2O (EC 4.2.1.59; RXN-9557)
   enzyme: 3-hydroxy cis vaccenoyl-[acp] dehydratase [Escherichia coli], encoded by fabZ (b0180); located in cytosol
4. a (2E,11Z)-octadeca-2,11-dienoyl-[acp] + NADH + H+ => a cis-vaccenoyl-[acp] + NAD+ (EC 1.3.1.9; RXN-9558)
   enzyme: cis-vaccen-2-enoyl-[acp] reductase [Escherichia coli], encoded by fabI (b1288); located in cytosol
5. a cis-vaccenoyl-[acp] + H2O => cis-vaccenate + a soluble [acyl-carrier protein] + H+ (EC 3.1.2.14; RXN-9555)
   enzyme: cis-vaccenoyl-[acp] thioesterase [Escherichia coli], encoded by tesA (b0494); located in periplasm (sensu Gram-negative Bacteria)

Genes (5): fabF, fabG, fabZ, fabI, tesA

Identifier: PWY-5973
Synonyms: cis vaccenic acid acid biosynthesis
Pathway class: Unsaturated Fatty Acid Biosynthesis
Part of: superpathway of unsaturated fatty acids biosynthesis (E. coli); superpathway of fatty acids biosynthesis (E. coli)
Linked pathways: a palmitoleoyl-[acp] -> palmitoleate biosynthesis I (from (5Z)-dodec-5-enoate); a cis-vaccenoyl-[acp] -> CDP-diacylglycerol biosynthesis II
Expected taxonomic range: Bacteria; Magnoliopsida
Key reactions: palmitoyl-[acyl-carrier-protein] 9-desaturase
References: PMID 7075600, 7002930, 6988423, 11442062, 1912503, 20943853, 6756317, 7125663

Summary:
The only unsaturated fatty acids found in Escherichia coli, palmitoleate and cis-vaccenate, comprise about one-half the fatty acid content of the organism. The proportion of unsaturated fatty acids is known to increase in Escherichia coli with lower growth temperature, a phenomenon found in most organisms that provides a mechanism for adjusting the lipid phase transition of the membrane phospholipids to differing temperatures.

KASII is the only enzyme that can catalyze the conversion of palmitoleate to cis-vaccenate, and is believed to play a major role in the thermal regulation of fatty acid composition of the membrane phospholipids of Escherichia coli [PMID 6988423]. KASII is one of three β-ketoacyl-ACP synthases (KAS) in Escherichia coli: KASI, KASII and KASIII, encoded by fabB, fabF and fabH, respectively.

It has been shown that KASII is more active at low temperatures (relative to the overall rate of fatty acid synthesis) than at high temperatures [PMID 7002930]. This relative increase results in the production of cis-vaccenate rather than palmitoleate. Furthermore, because the former (but not the later) can be incorporated into both positions of sn-glycerol 3-phosphate, the synthesis of diunsaturated phospholipids occurs and the thermotrophic phase transition of the membrane phospholipids is lowered [PMID 6988423].

Some plant species such as Asclepias syriaca and Dolichandra unguis-cati (Doxantha unguis-cati L.) produce relatively high levels of palmitoleate and cis-vaccenate in their seed oils [Chisholm60, Chisholm65]. The plastidal synthesis of cis-vaccenate from palmitoleate via KASII is thought to be similar to that of the Escherichia coli pathway (in [PMID 20943853]). KAS II enzymes (EC 2.3.1.179) have been characterized in Brassica napus [PMID 11442062] and Spinacia oleracea [PMID 6756317], and a NADH-dependent enoyl-ACP reductase (EC 1.3.1.9) has been characterized in these and several other plant species [PMID 6756317, 1912503, 7075600, 7125663].
